1,4-dihydroxy-2-naphthoate biosynthesis in Escherichia coli O127:H6 (strain E2348/69 / EPEC)

Class: Quinol/quinone metabolism

Sub-pathway: 1,4-dihydroxy-2-naphthoate from chorismate
Step 2 of 7: 2-succinyl-5-enolpyruvyl-6-hydroxy-3-cyclohexene-1-carboxylate synthase, gene menD (E2348C_2409), UniProt B7UFS7, EC 2.2.1.9
  isochorismate + 2-oxoglutarate + H(+) = 5-enolpyruvoyl-6-hydroxy-2-succinyl-cyclohex-3-ene-1-carboxylate + CO2 [RHEA:25593]
  Cofactors: Mg(2+), Mn(2+), thiamine diphosphate
  Evidence for the pathway: by sequence model
Step 3 of 7: 2-succinyl-6-hydroxy-2,4-cyclohexadiene-1-carboxylate synthase, gene menH (E2348C_2408), UniProt B7UFS6, EC 4.2.99.20
  5-enolpyruvoyl-6-hydroxy-2-succinyl-cyclohex-3-ene-1-carboxylate = (1R,6R)-6-hydroxy-2-succinyl-cyclohexa-2,4-diene-1-carboxylate + pyruvate [RHEA:25597]
  Function: Catalyzes a proton abstraction reaction that results in 2,5-elimination of pyruvate from 2-succinyl-5-enolpyruvyl-6-hydroxy-3-cyclohexene-1-carboxylate (SEPHCHC) and the formation of 2-succinyl-6-hydroxy-2,4-cyclohexadiene-1-carboxylate (SHCHC).
  Evidence for the pathway: by sequence model
Step 4 of 7: o-succinylbenzoate synthase, gene menC (E2348C_2406), UniProt B7UFS4, EC 4.2.1.113
  (1R,6R)-6-hydroxy-2-succinyl-cyclohexa-2,4-diene-1-carboxylate = 2-succinylbenzoate + H2O [RHEA:10196]
  Cofactors: a divalent metal cation
  Function: Converts 2-succinyl-6-hydroxy-2,4-cyclohexadiene-1-carboxylate (SHCHC) to 2-succinylbenzoate (OSB).
  Evidence for the pathway: by sequence model
